Chloroxanthin (cpd14623) in ModelSEED biochemistry

formula C40H60O, charge 0, mass 556.0; SMILES CC(C)=CCC/C(C)=C/CC/C(C)=C/C=C/C(C)=C/C=C/C=C(C)/C=C/C=C(C)/C=C/C=C(\C)CCCC(C)(C)O; InChIKey IWZRTQIXVDXLNL-PZKADDIDSA-N

Synonyms: (6E,8E,10E,12E,14E,16E,18E,20E,22E,26E)-2,6,10,14,19,23,27,31-octamethyldotriaconta-6,8,10,12,14,16,18,20,22,26,30-undecaen-2-ol; 1,2,7',8'-tetrahydro-psi,psi-caroten-1-ol; 1-hydroxy-1,2-dihydroneurosporene; 1-hydroxy-all-trans-1,2-dihydro-neurosporene; 1-hydroxy-all-trans-1,2-dihydroneurosporene; 1-hydroxyneurosporene; Hydroxyneurosporene; OH-Neurosporene

KEGG C15892; MetaCyc CPD-11463; ChEBI 138077

Formed in:
- H2O + Neurosporene <=> Chloroxanthin (rxn07363, EC 4.2.1.131)
- H2 + Demethylspheroidene => Chloroxanthin (rxn07365, EC 1.14.99.-)
- 1,1'-dihydroxy-1,1',2,2'-tetrahydroneurosporene <=> H2O + Chloroxanthin (rxn23131, EC 4.2.1.131)
Consumed in:
- Chloroxanthin <=> Methoxyneurosporene (rxn07364, EC 2.1.1.-, 2.1.1.210)
- Chloroxanthin <=> 2 H+ + Demethylspheroidene (rxn15686, EC 1.3.99.27)
- O2 + Chloroxanthin + Donor-H2 <=> 2 H2O + Demethylspheroidene + Acceptor (rxn21020, EC 1.14.99.-, 1.14.99.M7)
- S-Adenosyl-L-methionine + Chloroxanthin <=> S-Adenosyl-homocysteine + H+ + Methoxyneurosporene (rxn39819)
- Chloroxanthin + Sulfur-Acceptors <=> 2 H+ + Demethylspheroidene + Donor-H2 (rxn54646)